TUBB4A mutation
KEGG variant 10382v1, Homo sapiens
Type: Loss of function
Gene: TUBB4A  tubulin beta-4A chain isoform 3

Variations
* mutations; OmimVar: 602662

Networks
* Regulation of kinetochore-microtubule interactions (nt06515)
* Cytoskeleton in neurons (nt06541)

Diseases
* Hypomyelinating leukodystrophy (H00679)
* Primary dystonia (H00831)

References
* Simons C et al. A de novo mutation in the beta-tubulin gene TUBB4A results in the leukoencephalopathy hypomyelination with atrophy of the basal ganglia and cerebellum. Am J Hum Genet 92:767-73 (2013) doi:10.1016/j.ajhg.2013.03.018
* Lohmann K et al. Whispering dysphonia (DYT4 dystonia) is caused by a mutation in the TUBB4 gene. Ann Neurol 73:537-45 (2013) doi:10.1002/ana.23829
